Organism: Thermus thermophilus (strain ATCC 27634 / DSM 579 / HB8)

Sub-pathway: L-tryptophan from chorismate
Step 1 of 5: Anthranilate synthase component 1, gene trpE (TTHA1844), UniProt P05378, EC 4.1.3.27
  chorismate + L-glutamine = anthranilate + pyruvate + L-glutamate + H(+) [RHEA:21732]
  Cofactors: Mg(2+)
  Regulation: Feedback inhibited by tryptophan.
Step 1 of 5: Anthranilate synthase component 2, gene trpG (TTHA1843), UniProt P05379, EC 4.1.3.27
  chorismate + L-glutamine = anthranilate + pyruvate + L-glutamate + H(+) [RHEA:21732]
Step 2 of 5: Anthranilate phosphoribosyltransferase, gene trpD (TTHA1842), UniProt Q5SH88, EC 2.4.2.18
  N-(5-phospho-beta-D-ribosyl)anthranilate + diphosphate = 5-phospho-alpha-D-ribose 1-diphosphate + anthranilate [RHEA:11768]
  Cofactors: Mg(2+)
  Function: Catalyzes the transfer of the phosphoribosyl group of 5-phosphorylribose-1-pyrophosphate (PRPP) to anthranilate to yield N-(5'-phosphoribosyl)-anthranilate (PRA).
  Evidence for the pathway: by sequence model
Step 5 of 5: Tryptophan synthase alpha chain, gene trpA (TTHA1094), UniProt Q5SJC0, EC 4.2.1.20
  (1S,2R)-1-C-(indol-3-yl)glycerol 3-phosphate + L-serine = D-glyceraldehyde 3-phosphate + L-tryptophan + H2O [RHEA:10532]
  Evidence for the pathway: by sequence model
Step 5 of 5: Tryptophan synthase beta chain, gene trpB (TTHA1095), UniProt Q5SJB9, EC 4.2.1.20
  (1S,2R)-1-C-(indol-3-yl)glycerol 3-phosphate + L-serine = D-glyceraldehyde 3-phosphate + L-tryptophan + H2O [RHEA:10532]
  Cofactors: pyridoxal 5'-phosphate
  Evidence for the pathway: by sequence model

Pathway: L-tryptophan biosynthesis (amino-acid biosynthesis) in Thermus thermophilus (strain ATCC 27634 / DSM 579 / HB8).
